IFNB1
Organism: Homo sapiens
Identifier: P01574
Protein name: Interferon beta

Regulation collected from pathway and interaction resources:
1. IRF3 (Interferon regulatory factor 3) activates IFNB1 [HINT, SPIKE, Wang; PMID 10848607, 15664995, 16984921, 17035306, 17560375, 18781139, 19152337, 19349300, 20581830, 16410796]
2. RELA (Transcription factor p65) activates IFNB1 [HINT, Wang; PMID 10848607, 11090630, 16984921, 22531926]
3. IRF7 (Interferon regulatory factor 7) activates IFNB1 [HINT, SPIKE, Wang; PMID 15664995, 19349300, 16410796]
4. ATF2 (Cyclic AMP-dependent transcription factor ATF-2) activates IFNB1 [HINT, Wang; PMID 10848607, 11090630]
5. ATF2+JUN complex activates IFNB1 [SPIKE; PMID 16410796, 16979567]
6. IRF1 (Interferon regulatory factor 1) activates IFNB1 [HINT, Wang; PMID 11090630, 15494505]
7. IRF2 (Interferon regulatory factor 2) activates IFNB1 [HINT, Wang; PMID 11090630, 15494505]
8. IL24 (Interleukin-24) activates IFNB1 [SPIKE; PMID 18511292]
9. Signalling regulators without a cited paper, each activates IFNB1: ACTB, ARID1A, CD3D, CREBBP, FOS, GTF2A1, GTF2B, GTF2E1, GTF2F1, GTF3A, HMGB1, IFNA1, IFNG, IL1B, IRF4, IRF5, IRF6, JUN, KAT2B, NFKB1, NR3C1, POLR2A, SMAD3, SMAD4, SMARCA4, SMARCB1, SMARCC1, SMARCC2, SMARCD1, SMARCE1, TAF1, TLR4, TLR9, TNF, TNFSF10, TNFSF11, TRAF6 [Wang]
10. IRF3 (Interferon regulatory factor 3) inhibits (majority of sources) or activates IFNB1 [CytReg, DoRothEA-A, ExTRI, GEREDB, KEGG, KEGG-MEDICUS, NTNU.Curated, SIGNOR, TRRUST, DoRothEA confidence A; PMID 10692430, 10848607, 10938111, 11222729, 11303025, 11846976, 12077266, 12604599, 12821121, 12829834, 12885884, 15699120, 15857993, 15955070, 16125763, 16186222, 16641293, 16699525, 16954376, 17079289, 17079305, 17243100, 17296604, 17496231, 17540767, 17652396, 17692882, 17785777, 17845078, 17947522, 18225953, 18272195, 18309294, 18539711, 18614628, 18641315, 18851954, 19108859, 19153231, 19176627, 19349300, 19541850, 19570869, 19846511, 20048166, 20083668, 20130065, 20304918, 20375222, 20453844, 20483755, 20581830, 20610716, 20660350, 21148557, 21228327, 21281747, 21492741, 21632562, 22065573, 22083261, 22285490, 22417706, 22684309, 22902624, 22911767, 23096996, 23843640, 23911869, 24180280, 24185615, 24257594, 24532789, 24656046, 25531393, 26483348, 27481269, 9446577, 9541017, 9649509, 9707562, 9877175, 9891032]
11. NFKB1 complex represses transcription of IFNB1 [CytReg, ExTRI, TRRUST; PMID 10074115, 10562553, 10848607, 11278855, 11591697, 12005436, 12077266, 1330326, 14530355, 15031527, 15474016, 15699120, 15940673, 15955070, 16020513, 16125763, 16641293, 17041226, 17079305, 17296604, 17496231, 17540767, 17574024, 17785777, 17899551, 18272195, 18562533, 18614628, 1886766, 19542452, 19570999, 19576240, 19786538, 20048166, 20181705, 20200155, 20610653, 20855868, 21209118, 21343618, 2157423, 22065573, 22083261, 22130548, 22417706, 22427889, 22547704, 22588174, 22730532, 23808420, 23857586, 23918984, 23932714, 24185615, 24656046, 7799921, 8035474, 8035808, 8374955, 8986808, 9446577, 9660935]
12. NFKB1+NFKB2 complex represses transcription of IFNB1 [CytReg, ExTRI, TRRUST; PMID 10074115, 10562553, 10848607, 11278855, 11591697, 12005436, 12077266, 1330326, 14530355, 15031527, 15474016, 15699120, 15940673, 15955070, 16020513, 16125763, 16641293, 17041226, 17079305, 17296604, 17496231, 17540767, 17574024, 17785777, 17899551, 18272195, 18562533, 18614628, 1886766, 19542452, 19570999, 19576240, 19786538, 20048166, 20181705, 20200155, 20610653, 20855868, 21209118, 21343618, 2157423, 22065573, 22083261, 22130548, 22417706, 22427889, 22547704, 22588174, 22730532, 23808420, 23857586, 23918984, 23932714, 24185615, 24656046, 7799921, 8035474, 8035808, 8374955, 8986808, 9446577, 9660935]
13. NFKB1+REL complex represses transcription of IFNB1 [CytReg, ExTRI, TRRUST; PMID 10074115, 10562553, 10848607, 11278855, 11591697, 12005436, 12077266, 1330326, 14530355, 15031527, 15474016, 15699120, 15940673, 15955070, 16020513, 16125763, 16641293, 17041226, 17079305, 17296604, 17496231, 17540767, 17574024, 17785777, 17899551, 18272195, 18562533, 18614628, 1886766, 19542452, 19570999, 19576240, 19786538, 20048166, 20181705, 20200155, 20610653, 20855868, 21209118, 21343618, 2157423, 22065573, 22083261, 22130548, 22417706, 22427889, 22547704, 22588174, 22730532, 23808420, 23857586, 23918984, 23932714, 24185615, 24656046, 7799921, 8035474, 8035808, 8374955, 8986808, 9446577, 9660935]
14. NFKB1+RELA complex represses transcription of IFNB1 [CytReg, ExTRI, TRRUST; PMID 10074115, 10562553, 10848607, 11278855, 11591697, 12005436, 12077266, 1330326, 14530355, 15031527, 15474016, 15699120, 15940673, 15955070, 16020513, 16125763, 16641293, 17041226, 17079305, 17296604, 17496231, 17540767, 17574024, 17785777, 17899551, 18272195, 18562533, 18614628, 1886766, 19542452, 19570999, 19576240, 19786538, 20048166, 20181705, 20200155, 20610653, 20855868, 21209118, 21343618, 2157423, 22065573, 22083261, 22130548, 22417706, 22427889, 22547704, 22588174, 22730532, 23808420, 23857586, 23918984, 23932714, 24185615, 24656046, 7799921, 8035474, 8035808, 8374955, 8986808, 9446577, 9660935]
15. NFKB1+RELB complex represses transcription of IFNB1 [CytReg, ExTRI, TRRUST; PMID 10074115, 10562553, 10848607, 11278855, 11591697, 12005436, 12077266, 1330326, 14530355, 15031527, 15474016, 15699120, 15940673, 15955070, 16020513, 16125763, 16641293, 17041226, 17079305, 17296604, 17496231, 17540767, 17574024, 17785777, 17899551, 18272195, 18562533, 18614628, 1886766, 19542452, 19570999, 19576240, 19786538, 20048166, 20181705, 20200155, 20610653, 20855868, 21209118, 21343618, 2157423, 22065573, 22083261, 22130548, 22417706, 22427889, 22547704, 22588174, 22730532, 23808420, 23857586, 23918984, 23932714, 24185615, 24656046, 7799921, 8035474, 8035808, 8374955, 8986808, 9446577, 9660935]
16. NFKB2 complex represses transcription of IFNB1 [CytReg, ExTRI, TRRUST; PMID 10074115, 10562553, 10848607, 11278855, 11591697, 12005436, 12077266, 1330326, 14530355, 15031527, 15474016, 15699120, 15940673, 15955070, 16020513, 16125763, 16641293, 17041226, 17079305, 17296604, 17496231, 17540767, 17574024, 17785777, 17899551, 18272195, 18562533, 18614628, 1886766, 19542452, 19570999, 19576240, 19786538, 20048166, 20181705, 20200155, 20610653, 20855868, 21209118, 21343618, 2157423, 22065573, 22083261, 22130548, 22417706, 22427889, 22547704, 22588174, 22730532, 23808420, 23857586, 23918984, 23932714, 24185615, 24656046, 7799921, 8035474, 8035808, 8374955, 8986808, 9446577, 9660935]
17. NFKB2+REL complex represses transcription of IFNB1 [CytReg, ExTRI, TRRUST; PMID 10074115, 10562553, 10848607, 11278855, 11591697, 12005436, 12077266, 1330326, 14530355, 15031527, 15474016, 15699120, 15940673, 15955070, 16020513, 16125763, 16641293, 17041226, 17079305, 17296604, 17496231, 17540767, 17574024, 17785777, 17899551, 18272195, 18562533, 18614628, 1886766, 19542452, 19570999, 19576240, 19786538, 20048166, 20181705, 20200155, 20610653, 20855868, 21209118, 21343618, 2157423, 22065573, 22083261, 22130548, 22417706, 22427889, 22547704, 22588174, 22730532, 23808420, 23857586, 23918984, 23932714, 24185615, 24656046, 7799921, 8035474, 8035808, 8374955, 8986808, 9446577, 9660935]
18. NFKB2+RELA complex represses transcription of IFNB1 [CytReg, ExTRI, TRRUST; PMID 10074115, 10562553, 10848607, 11278855, 11591697, 12005436, 12077266, 1330326, 14530355, 15031527, 15474016, 15699120, 15940673, 15955070, 16020513, 16125763, 16641293, 17041226, 17079305, 17296604, 17496231, 17540767, 17574024, 17785777, 17899551, 18272195, 18562533, 18614628, 1886766, 19542452, 19570999, 19576240, 19786538, 20048166, 20181705, 20200155, 20610653, 20855868, 21209118, 21343618, 2157423, 22065573, 22083261, 22130548, 22417706, 22427889, 22547704, 22588174, 22730532, 23808420, 23857586, 23918984, 23932714, 24185615, 24656046, 7799921, 8035474, 8035808, 8374955, 8986808, 9446577, 9660935]
19. NFKB2+RELB complex represses transcription of IFNB1 [CytReg, ExTRI, TRRUST; PMID 10074115, 10562553, 10848607, 11278855, 11591697, 12005436, 12077266, 1330326, 14530355, 15031527, 15474016, 15699120, 15940673, 15955070, 16020513, 16125763, 16641293, 17041226, 17079305, 17296604, 17496231, 17540767, 17574024, 17785777, 17899551, 18272195, 18562533, 18614628, 1886766, 19542452, 19570999, 19576240, 19786538, 20048166, 20181705, 20200155, 20610653, 20855868, 21209118, 21343618, 2157423, 22065573, 22083261, 22130548, 22417706, 22427889, 22547704, 22588174, 22730532, 23808420, 23857586, 23918984, 23932714, 24185615, 24656046, 7799921, 8035474, 8035808, 8374955, 8986808, 9446577, 9660935]
20. REL complex represses transcription of IFNB1 [CytReg, ExTRI, TRRUST; PMID 10074115, 10562553, 10848607, 11278855, 11591697, 12005436, 12077266, 1330326, 14530355, 15031527, 15474016, 15699120, 15940673, 15955070, 16020513, 16125763, 16641293, 17041226, 17079305, 17296604, 17496231, 17540767, 17574024, 17785777, 17899551, 18272195, 18562533, 18614628, 1886766, 19542452, 19570999, 19576240, 19786538, 20048166, 20181705, 20200155, 20610653, 20855868, 21209118, 21343618, 2157423, 22065573, 22083261, 22130548, 22417706, 22427889, 22547704, 22588174, 22730532, 23808420, 23857586, 23918984, 23932714, 24185615, 24656046, 7799921, 8035474, 8035808, 8374955, 8986808, 9446577, 9660935]
21. RELA complex represses transcription of IFNB1 [CytReg, ExTRI, TRRUST; PMID 10074115, 10562553, 10848607, 11278855, 11591697, 12005436, 12077266, 1330326, 14530355, 15031527, 15474016, 15699120, 15940673, 15955070, 16020513, 16125763, 16641293, 17041226, 17079305, 17296604, 17496231, 17540767, 17574024, 17785777, 17899551, 18272195, 18562533, 18614628, 1886766, 19542452, 19570999, 19576240, 19786538, 20048166, 20181705, 20200155, 20610653, 20855868, 21209118, 21343618, 2157423, 22065573, 22083261, 22130548, 22417706, 22427889, 22547704, 22588174, 22730532, 23808420, 23857586, 23918984, 23932714, 24185615, 24656046, 7799921, 8035474, 8035808, 8374955, 8986808, 9446577, 9660935]
22. RELA+RELB complex represses transcription of IFNB1 [CytReg, ExTRI, TRRUST; PMID 10074115, 10562553, 10848607, 11278855, 11591697, 12005436, 12077266, 1330326, 14530355, 15031527, 15474016, 15699120, 15940673, 15955070, 16020513, 16125763, 16641293, 17041226, 17079305, 17296604, 17496231, 17540767, 17574024, 17785777, 17899551, 18272195, 18562533, 18614628, 1886766, 19542452, 19570999, 19576240, 19786538, 20048166, 20181705, 20200155, 20610653, 20855868, 21209118, 21343618, 2157423, 22065573, 22083261, 22130548, 22417706, 22427889, 22547704, 22588174, 22730532, 23808420, 23857586, 23918984, 23932714, 24185615, 24656046, 7799921, 8035474, 8035808, 8374955, 8986808, 9446577, 9660935]
23. RELB complex represses transcription of IFNB1 [CytReg, ExTRI, TRRUST; PMID 10074115, 10562553, 10848607, 11278855, 11591697, 12005436, 12077266, 1330326, 14530355, 15031527, 15474016, 15699120, 15940673, 15955070, 16020513, 16125763, 16641293, 17041226, 17079305, 17296604, 17496231, 17540767, 17574024, 17785777, 17899551, 18272195, 18562533, 18614628, 1886766, 19542452, 19570999, 19576240, 19786538, 20048166, 20181705, 20200155, 20610653, 20855868, 21209118, 21343618, 2157423, 22065573, 22083261, 22130548, 22417706, 22427889, 22547704, 22588174, 22730532, 23808420, 23857586, 23918984, 23932714, 24185615, 24656046, 7799921, 8035474, 8035808, 8374955, 8986808, 9446577, 9660935]
24. REL+RELA complex represses transcription of IFNB1 [CytReg, ExTRI, TRRUST; PMID 10074115, 10562553, 10848607, 11278855, 11591697, 12005436, 12077266, 1330326, 14530355, 15031527, 15474016, 15699120, 15940673, 15955070, 16020513, 16125763, 16641293, 17041226, 17079305, 17296604, 17496231, 17540767, 17574024, 17785777, 17899551, 18272195, 18562533, 18614628, 1886766, 19542452, 19570999, 19576240, 19786538, 20048166, 20181705, 20200155, 20610653, 20855868, 21209118, 21343618, 2157423, 22065573, 22083261, 22130548, 22417706, 22427889, 22547704, 22588174, 22730532, 23808420, 23857586, 23918984, 23932714, 24185615, 24656046, 7799921, 8035474, 8035808, 8374955, 8986808, 9446577, 9660935]
25. REL+RELB complex represses transcription of IFNB1 [CytReg, ExTRI, TRRUST; PMID 10074115, 10562553, 10848607, 11278855, 11591697, 12005436, 12077266, 1330326, 14530355, 15031527, 15474016, 15699120, 15940673, 15955070, 16020513, 16125763, 16641293, 17041226, 17079305, 17296604, 17496231, 17540767, 17574024, 17785777, 17899551, 18272195, 18562533, 18614628, 1886766, 19542452, 19570999, 19576240, 19786538, 20048166, 20181705, 20200155, 20610653, 20855868, 21209118, 21343618, 2157423, 22065573, 22083261, 22130548, 22417706, 22427889, 22547704, 22588174, 22730532, 23808420, 23857586, 23918984, 23932714, 24185615, 24656046, 7799921, 8035474, 8035808, 8374955, 8986808, 9446577, 9660935]
26. IRF1 (Interferon regulatory factor 1) induces transcription of IFNB1 [CytReg, ExTRI, GEREDB, KEGG, KEGG-MEDICUS, TFe, TRRUST, DoRothEA confidence A; PMID 10702232, 10848607, 11303025, 11846971, 11888675, 12077266, 1371248, 1431317, 1472868, 15494505, 1630448, 17073600, 17785777, 1793735, 18575764, 19628072, 22358638, 22547704, 2911367, 3409321, 7630638, 8021262, 8035474, 8106512, 9315689, 9422515, 9446577, 9649118, 9707562]
27. IRF7 (Interferon regulatory factor 7) activates (majority of sources) or inhibits IFNB1 [CytReg, ExTRI, GEREDB, KEGG, KEGG-MEDICUS, NTNU.Curated, TRRUST, DoRothEA confidence A; PMID 10692430, 10848607, 10938111, 11303025, 11846976, 12604599, 12821121, 12915551, 14729983, 15355347, 16014964, 16186222, 17236232, 17785777, 19176627, 19349300, 19557165, 19570869, 20483755, 20581830, 20637800, 21994549, 22065573, 22547704, 22698399, 23906644, 24532789, 9877175]
28. RELA (Transcription factor p65) induces transcription of IFNB1 [CytReg, ExTRI, KEGG, RegNetwork, TRED, TRRUST, DoRothEA confidence A; PMID 10074115, 10848607, 12005436, 12077266, 15699120, 15955070, 16125763, 17079305, 17496231, 17785777, 19570999, 20855868, 21209118, 22547704, 23857586, 23932714, 24185615, 24656046, 7799921, 8035474, 9446577]
29. NFKB1 (Nuclear factor NF-kappa-B p105 subunit) induces transcription of IFNB1 [CytReg, ExTRI, KEGG, RegNetwork, TRED, TRRUST, DoRothEA confidence A; PMID 10074115, 10848607, 12005436, 12077266, 15699120, 15955070, 16125763, 17079305, 17496231, 17785777, 20048166, 20855868, 21209118, 21343618, 22427889, 24656046, 7799921, 8035474]
30. IRF2 (Interferon regulatory factor 2) induces transcription of IFNB1 [CytReg, ExTRI, GEREDB, TRRUST, DoRothEA confidence D; PMID 11090630, 1431317, 15494505, 1630448, 17073600, 1886766, 7630638, 7929448, 8021262, 8035474, 8106512, 8473349, 9649118, 9865486]
31. STAT1 (Signal transducer and activator of transcription 1-alpha/beta) represses transcription of IFNB1 [CytReg, ExTRI, PAZAR, TRRUST, DoRothEA confidence A; PMID 10321980, 15194680, 16020513, 17374731, 18035482, 19096445, 22479354, 24478085, 9325014]
32. FOSB+JUN complex induces transcription of IFNB1 [CytReg, ExTRI, NTNU.Curated, TRRUST; PMID 10848607, 17513785, 20048166, 22083261, 22417706, 22654113, 22879913, 8063804]
33. FOSB+JUNB complex induces transcription of IFNB1 [CytReg, ExTRI, NTNU.Curated, TRRUST; PMID 10848607, 17513785, 20048166, 22083261, 22417706, 22654113, 22879913, 8063804]
34. FOSB+JUND complex induces transcription of IFNB1 [CytReg, ExTRI, NTNU.Curated, TRRUST; PMID 10848607, 17513785, 20048166, 22083261, 22417706, 22654113, 22879913, 8063804]
35. FOSL1+JUN complex induces transcription of IFNB1 [CytReg, ExTRI, NTNU.Curated, TRRUST; PMID 10848607, 17513785, 20048166, 22083261, 22417706, 22654113, 22879913, 8063804]
36. FOSL1+JUNB complex induces transcription of IFNB1 [CytReg, ExTRI, NTNU.Curated, TRRUST; PMID 10848607, 17513785, 20048166, 22083261, 22417706, 22654113, 22879913, 8063804]
37. FOSL1+JUND complex induces transcription of IFNB1 [CytReg, ExTRI, NTNU.Curated, TRRUST; PMID 10848607, 17513785, 20048166, 22083261, 22417706, 22654113, 22879913, 8063804]
38. FOSL2+JUN complex induces transcription of IFNB1 [CytReg, ExTRI, NTNU.Curated, TRRUST; PMID 10848607, 17513785, 20048166, 22083261, 22417706, 22654113, 22879913, 8063804]
39. FOSL2+JUNB complex induces transcription of IFNB1 [CytReg, ExTRI, NTNU.Curated, TRRUST; PMID 10848607, 17513785, 20048166, 22083261, 22417706, 22654113, 22879913, 8063804]
40. FOSL2+JUND complex induces transcription of IFNB1 [CytReg, ExTRI, NTNU.Curated, TRRUST; PMID 10848607, 17513785, 20048166, 22083261, 22417706, 22654113, 22879913, 8063804]
41. FOS+JUN complex induces transcription of IFNB1 [CytReg, ExTRI, NTNU.Curated, TRRUST; PMID 10848607, 17513785, 20048166, 22083261, 22417706, 22654113, 22879913, 8063804]
42. FOS+JUNB complex induces transcription of IFNB1 [CytReg, ExTRI, NTNU.Curated, TRRUST; PMID 10848607, 17513785, 20048166, 22083261, 22417706, 22654113, 22879913, 8063804]
43. FOS+JUND complex induces transcription of IFNB1 [CytReg, ExTRI, NTNU.Curated, TRRUST; PMID 10848607, 17513785, 20048166, 22083261, 22417706, 22654113, 22879913, 8063804]
44. JUN complex induces transcription of IFNB1 [CytReg, ExTRI, NTNU.Curated, TRRUST; PMID 10848607, 17513785, 20048166, 22083261, 22417706, 22654113, 22879913, 8063804]
45. JUNB complex induces transcription of IFNB1 [CytReg, ExTRI, NTNU.Curated, TRRUST; PMID 10848607, 17513785, 20048166, 22083261, 22417706, 22654113, 22879913, 8063804]
46. JUNB+JUND complex induces transcription of IFNB1 [CytReg, ExTRI, NTNU.Curated, TRRUST; PMID 10848607, 17513785, 20048166, 22083261, 22417706, 22654113, 22879913, 8063804]
47. JUND complex induces transcription of IFNB1 [CytReg, ExTRI, NTNU.Curated, TRRUST; PMID 10848607, 17513785, 20048166, 22083261, 22417706, 22654113, 22879913, 8063804]
48. JUN+JUNB complex induces transcription of IFNB1 [CytReg, ExTRI, NTNU.Curated, TRRUST; PMID 10848607, 17513785, 20048166, 22083261, 22417706, 22654113, 22879913, 8063804]
49. JUN+JUND complex induces transcription of IFNB1 [CytReg, ExTRI, NTNU.Curated, TRRUST; PMID 10848607, 17513785, 20048166, 22083261, 22417706, 22654113, 22879913, 8063804]
50. ATF2 (Cyclic AMP-dependent transcription factor ATF-2) induces transcription of IFNB1 [CytReg, ExTRI, RegNetwork, TRED, TRRUST, DoRothEA confidence A; PMID 10848607, 16641293, 17496231, 18272195, 20048166, 22065573, 7972056]
51. JUN (Transcription factor Jun) induces transcription of IFNB1 [CytReg, ExTRI, KEGG, NTNU.Curated, RegNetwork, TRED, TRRUST, DoRothEA confidence A; PMID 10848607, 17376932, 18035482, 20048166, 22065573, 22083261, 9660935]
52. REL (Proto-oncogene c-Rel) induces transcription of IFNB1 [CytReg, ExTRI; PMID 15699120, 20855868, 22065573, 22427889, 24656046, 8035474]
53. YY1 (Transcriptional repressor protein YY1) represses transcription of IFNB1 [CytReg, ExTRI, NTNU.Curated, TFactS, TRRUST, DoRothEA confidence A; PMID 12584314, 16260628, 16954376, 18225953, 22065573, 22287632]
54. HMGA1 (High mobility group protein HMG-I/HMG-Y) induces transcription of IFNB1 [CytReg, ExTRI; PMID 1330326, 7972056, 8374955, 8934574, 8986808]
55. IRF8 (Interferon regulatory factor 8) represses transcription of IFNB1 [CytReg, ExTRI; PMID 17702615, 17785777, 2111015, 21228327, 21731497]
56. NKRF (NF-kappa-B-repressing factor) activates (majority of sources) or inhibits IFNB1 [ExTRI, GOA, SIGNOR; PMID 10562553, 11203193, 19542452, 23808420, 24223729]
57. IRF5 (Interferon regulatory factor 5) represses transcription of IFNB1 [CytReg, ExTRI, GEREDB, KEGG; PMID 11303025, 18332133, 18824541, 19129183]
58. PRDM1 (PR domain zinc finger protein 1) represses transcription of IFNB1 [CytReg, ExTRI, NTNU.Curated; PMID 14985713, 15494505, 24140069, 9887105]
59. RELB (Transcription factor RelB) induces transcription of IFNB1 [CytReg, ExTRI; PMID 15699120, 22065573, 24656046]
60. CREBBP (Histone lysine acetyltransferase CREBBP) induces transcription of IFNB1 [KEGG-MEDICUS, NTNU.Curated; PMID 16954376, 18225953]
61. NFKB2 (Nuclear factor NF-kappa-B p100 subunit) represses transcription of IFNB1 [CytReg, ExTRI, KEGG; PMID 22547704, 24656046]
62. PPARG (Peroxisome proliferator-activated receptor gamma) represses transcription of IFNB1 [CytReg, ExTRI; PMID 21148557, 21571064]
63. XBP1 (X-box-binding protein 1) represses transcription of IFNB1 [CytReg, ExTRI, GEREDB; PMID 20660350, 26678450]
64. ATF3 (Cyclic AMP-dependent transcription factor ATF-3) represses transcription of IFNB1 [CytReg; PMID 26416280]
65. CREB1 (Cyclic AMP-responsive element-binding protein 1) induces transcription of IFNB1 [ExTRI, NTNU.Curated; PMID 17296604]
66. ELF4 (ETS-related transcription factor Elf-4) represses transcription of IFNB1 [CytReg; PMID 24185615]
67. FOS (Protein c-Fos) induces transcription of IFNB1 [ExTRI, KEGG; PMID 11961557]
68. FOXO3 (Forkhead box protein O3) induces transcription of IFNB1 [ExTRI, NTNU.Curated; PMID 22531926]
69. IRF4 (Interferon regulatory factor 4) induces transcription of IFNB1 [CytReg; PMID 22698399]
70. KLF4 (Krueppel-like factor 4) induces transcription of IFNB1 [CytReg; PMID 25531393]
71. MAFB (Transcription factor MafB) induces transcription of IFNB1 [CytReg, ExTRI, GEREDB; PMID 20581830]
72. NFKBIA (NF-kappa-B inhibitor alpha) represses transcription of IFNB1 [TRRUST; PMID 10074115]
73. NFKBIB (NF-kappa-B inhibitor beta) represses transcription of IFNB1 [TRRUST; PMID 10074115]
74. PIN1 (Peptidyl-prolyl cis-trans isomerase NIMA-interacting 1) represses transcription of IFNB1 [SIGNOR; PMID 16699525]
75. PML (Protein PML) induces transcription of IFNB1 [TRRUST; PMID 11042692]
76. PPARA (Peroxisome proliferator-activated receptor alpha) induces transcription of IFNB1 [ExTRI, NTNU.Curated; PMID 22654113]
77. SAP30 (Histone deacetylase complex subunit SAP30) induces transcription of IFNB1 [NTNU.Curated; PMID 18225953]
78. SMAD3 (SMAD family member 3) induces transcription of IFNB1 [ExTRI, GEREDB, NTNU.Curated; PMID 14729983]
79. SPI1 (Transcription factor PU.1) induces transcription of IFNB1 [CytReg, ExTRI; PMID 21228327]
80. ZFP64 (Zinc finger protein 64) represses transcription of IFNB1 [CytReg, ExTRI; PMID 23857586]
81. Transcription factors without a cited paper, each induces transcription of IFNB1: EP300 [KEGG-MEDICUS]
82. hsa-miR-145 targets the mRNA of IFNB1 [miRTarBase; PMID 20130213, 32808389]
83. hsa-let-7b-5p targets the mRNA of IFNB1 [miRTarBase; PMID 20130213]
84. hsa-miR-26a-5p targets the mRNA of IFNB1 [miRTarBase; PMID 20130213]
85. hsa-miR-34a targets the mRNA of IFNB1 [miRTarBase; PMID 20130213]
86. Binding partners, no direction known: IFNB1 [HINT, HPRD; PMID 9342320]

Intercellular roles and location: extracellular, intracellular, ligand, secreted
SignaLink pathways: JAK/STAT; Toll-like receptor